mitapivat
Type: synthetic organic, approved drug

Targets:
- pyruvate kinase L/R [PKLR] (allosteric modulator, positive; human; PMID 31974203)
- pyruvate kinase M1/2 [PKM] (allosteric modulator, activation; pEC50 7.0; human)